A pathway curated in 7 organisms.

Members:
- Siroheme decarboxylase NirG subunit (EC 4.1.1.111), 3 proteins: siroheme + 2 H(+) = 12,18-didecarboxysiroheme + 2 CO2
- Siroheme decarboxylase NirH subunit (EC 4.1.1.111), 3 proteins: siroheme + 2 H(+) = 12,18-didecarboxysiroheme + 2 CO2
- Siroheme decarboxylase NirDL subunit (EC 4.1.1.111), 2 proteins: siroheme + 2 H(+) = 12,18-didecarboxysiroheme + 2 CO2
- Pre-heme d1 synthase, 2 proteins
- Siroheme decarboxylase NirD subunit (EC 4.1.1.111), 2 proteins: siroheme + 2 H(+) = 12,18-didecarboxysiroheme + 2 CO2
- Siroheme decarboxylase NirL subunit (EC 4.1.1.111), 2 proteins: siroheme + 2 H(+) = 12,18-didecarboxysiroheme + 2 CO2
- Geranylgeranyl-bacteriopheophytin reductase (EC 1.3.1.-), 1 protein
- Siroheme decarboxylase (EC 4.1.1.111), 1 protein: siroheme + 2 H(+) = 12,18-didecarboxysiroheme + 2 CO2
- Dihydro-heme d1 dehydrogenase (EC 1.3.-.-), 1 protein: dihydro-heme d1 + A = heme d1 + AH2

Pathway: Porphyrin-containing compound metabolism.
